Complex: Exon junction subcomplex MAGOH-Y14
Organism: Homo sapiens
Complex Portal accession: CPX-1942
Also called: MGN-RBM8A complex; Y14-Magoh complex; Magoh-Y14 complex
Assembly: Heterodimer

Component of the exon-junction complex (EJC, CPX-1941) that is formed in the nucleus and exported to the cytoplasm as part of the mature messenger ribonucleoprotein particle. Binding of the EJC key regulator PYM1 (Q9BRP8) to MAGOH-Y14 in the cytoplasm triggers disassembly of the EJC. MAGOH-Y14 complex remains bound in the same position on the spliced mRNA and requires translation of the mRNA for removal. When interacting with PYM1, associates with mRNA-degradation factors, including the mRNA-decapping complex and exoribonucleases and may play a role in preventing mRNA degradation during mRNA biogenesis. This complex itself does not bind RNA. Binding to IPO13 (O94829) leads to import back into the nucleus prior to reassembly of the EJC.

Properties: The conserved RNA binding surface of Y14 is entirely occluded by the helical face of Magoh in the complex. The interface buries approximately 2400 A^2 of solvent-accessible surface, most of which is hydrophobic in character.

Gene Ontology: exon-exon junction subcomplex mago-y14 (GO:1990501); cytosol (GO:0005829); nucleus (GO:0005634); regulation of mRNA processing (GO:0050684); mRNA binding (GO:0003729)

Components:
- MAGOH (Protein mago nashi homolog, UniProt P61326), 1 copy
- RBM8A (RNA-binding protein 8A, UniProt Q9Y5S9), 1 copy

PDB structures: 1p27
Evidence: physical interaction evidence used in manual assertion (ECO:0000353); intact:EBI-1036560
References: PMID 21289489, PMID 23115303, PMID 12781131